CRIPTO: pathway-derived functional interactions
Reactome functional interaction network. Organism: Homo sapiens.

- CRIPTO acts on [activation] BLK, FGR, FYN, HCK, LCK, LYN, SRC, YES1.
- CRIPTO acts on [catalysis] SMAD2, SMAD3.
- CRIPTO is functionally linked, without direction, to [same complex, shared input] GDF1, GPC1, NODAL.
- CRIPTO is functionally linked, without direction, to [same complex] ACVR1B, ACVR1C, ACVR2A, ACVR2B.
- CRIPTO is inhibited by (-) [inhibition, same complex, shared input] LEFTY1, LEFTY2.
- CRIPTO is inhibited by (-) [inhibition] CER1.